L-335677
Mus musculus, Comparative Toxicogenomics Database, MeSH C508709

Interactions in context:
- [L-335677 co-treated with 6-isopropoxy-9-oxoxanthene-2-carboxylic acid co-treated with L-826266 co-treated with L-161982] affects the reaction [prostaglandin E2 glyceryl ester affects the activity of NFKB1 protein] (PMID 18297109)
- [L-335677 co-treated with 6-isopropoxy-9-oxoxanthene-2-carboxylic acid co-treated with L-826266 co-treated with L-161982] inhibits the reaction [Dinoprostone affects the activity of NFKB1 protein] (PMID 18297109)
- [L-335677 binds to and results in decreased activity of PTGER1 protein] inhibits the reaction [Misoprostol results in increased susceptibility to Formaldehyde] (PMID 16360148)
- [L-335677 binds to and results in decreased activity of PTGER1 protein] which results in decreased susceptibility to Formaldehyde (PMID 16360148)
